Relations of Homo sapiens UGT1A5 in KEGG, through Pathway Commons
The pairs below are inferred automatically from reactions and complexes. Any citations are for those, not for the pair itself.

UGT1A5 catalyses a step that follows the step catalysed by ENTPD3; EXTL3; GBGT1; GCNT3; GCNT4; PLOD3; PNPT1.
UGT1A5 catalyses a step that precedes the step catalysed by AK3; ENTPD3; ENTPD5; EXTL3; GBGT1; GCNT3; GCNT4; PLOD3; PNPT1.